UMP biosynthesis via salvage pathway in Treponema pallidum (strain DSM 117211 / Nichols)

Class: Pyrimidine metabolism

Sub-pathway: uracil from uridine (phosphorylase route)
Step 1 of 1: Uridine phosphorylase, gene udp (TP_1027), UniProt O83990, EC 2.4.2.3
  uridine + phosphate = alpha-D-ribose 1-phosphate + uracil [RHEA:24388]
  Location: Cytoplasm
  Function: Catalyzes the reversible phosphorylytic cleavage of uridine to uracil and ribose-1-phosphate.

Sub-pathway: UMP from uracil
Step 1 of 1: Putative uracil phosphoribosyltransferase, gene upp (TP_0448), UniProt O83462, EC 2.4.2.9
  UMP + diphosphate = 5-phospho-alpha-D-ribose 1-diphosphate + uracil [RHEA:13017]
  Cofactors: Mg(2+)
  Regulation: Allosterically activated by GTP.
  Function: Catalyzes the conversion of uracil and 5-phospho-alpha-D-ribose 1-diphosphate (PRPP) to UMP and diphosphate.
